Relations of Homo sapiens 12-Oxo-20-trihydroxy-leukotriene B4 in Recon X, through Pathway Commons
These relations were computed from reaction records, so a cited paper may support only one of the underlying steps.

12-Oxo-20-trihydroxy-leukotriene B4 is produced from 12-Oxo-20-carboxy-leukotriene B4 [PMID 9799565, 9862787, 11368003]; 12-oxo-20-dihydroxy-leukotriene B4 [PMID 9799565, 9862787, 11368003].
12-Oxo-20-trihydroxy-leukotriene B4 is used to produce 12-Oxo-20-carboxy-leukotriene B4 [PMID 9799565, 9862787, 11368003].